Pathway figure: mTOR Signalling Pathway: A Potential Therapeutic Target for Ocular Neurodegenerative Diseases
Paper: mTOR Signalling Pathway: A Potential Therapeutic Target for Ocular Neurodegenerative Diseases. Yipin Wang, et al. Antioxidants (Basel). 2022 Jul;11(7):1304. PMC9311918, F3
Text mining of the figure suggests these Homo sapiens genes: MTOR, DEPTOR, IRS1, MLST8

Caption: The signalling pathway that is modulated by different generation mTOR inhibitors. Inhibition of mTORC1 results in the suppression of 4E-BP1 and S6K1 phosphorylation. Inhibited S6K1 reduces protein synthesis through phosphorylation of the 40S ribosomal subunit, which has been suggested to decrease the translational efficiency of a class of mRNA transcripts with a 5′-terminal oligopolypirymidine. There is a negative feedback loop in which mTORC1 activation can inhibit the PI3K pathway by S6K1-mediated phosphorylation and degradation of IRS-1, and it fills an important gap in our understanding the underlying mechanisms by which mTORC1 inhibits PI3K-Akt signalling. Abbreviations: IRS-1, insulin receptor substrate 1; PI3K, phosphatidylinositol-3-kinase; AKT, protein kinase B; PRAS40, proline-rich AKT substrate of 40 kDa; mTOR, mammalian target of rapamycin; S6K1, S6 kinase 1; 4E-BP1.
